The Tubular Microrobotic Jet - Drug Active Transporter (TMJ-DAT) Family (TC 3.F.8)
============================================================

Transporter Classification Database family. Class 3: Primary Active Transporters; subclass 3.F: .

The Tubular Micorrobotic Jet - Drug Active Transporter (TMJ-DAT) Family Enzyme-powered tubular microrobotic jets can inspire micropumps for active transmembrane drug transport (Wang et al. 2023). They developed bionic micropumps for active transmembrane transport of molecular cargos across living cells, realized by enzyme-powered microrobotic jets. By immobilizing urease onto the surface of a silica-based microtube, the prepared microjet is capable of catalyzing the decomposition of urea in surrounding environments and generating microfluidic flow through the inside channel for self-propulsion, which is verified by both numerical simulation and experimental results. Therefore, once naturally endocytosed by the cell, the microjet enables the diffusion and, more importantly, active transport of molecular substances between the extracellular and intracellular ends with the assistance of generated microflow, thus serving as an artificial biomimetic micropump. By constructing enzymatic micropumps on cancer cell membranes, enhanced delivery of anticancer doxorubicin into cells as well as improved killing efficacy are achieved, which demonstrates the effectiveness of the active transmembrane drug transport strategy in cancer treatment (Wang et al. 2023).